Pathway figure: nc886 and cancer
Paper: RNA polymerase III transcription as a disease factor. Meghdad Yeganeh, et al. Genes Dev. 2020 Jul 1;34(13-14):865-882. PMC7328520, F6
Text mining of the figure suggests these Homo sapiens genes: MYC, STAT3, JAK2, EIF2A

Caption: nc886 and cancer. In normal cells, the nc886 locus is methylated in an allele-specific manner but nc886 RNA levels are sufficient to inactivate PKR by direct association. If nc886 levels decrease, PKR can become activated leading to apoptosis, and transcriptional changes can lead to reduced cell proliferation (; ,b; ). In some cancers, nc886 expression is suppressed by progressive DNMT-dependent hypermethylation of its locus, which leads to NF-κB activation and increased cell proliferation as well as to PKR-independent transcriptome changes (; ,; ). Alternatively, nc886 levels can be increased either by binding of MYC to the demethylated allele () or by TGF-β (transforming growth factor β) activation leading to demethylation of the second allele (). This has several consequences: increased cell migration as a result of transcriptome changes and as a result of DICER inhibition, also leading to transcriptome changes; inhibition of PKR; increased cell proliferation and invasion through activation of the JAK2/STAT3 pathway; and activation of NF-κB and VEGF (vascular endothelial growth factor) (; ; ).
